1,2-Dihydroxyfluorene (cpd04859) in ModelSEED biochemistry

formula C13H10O2, charge 0, mass 198.0; SMILES Oc1ccc2c(c1O)Cc1ccccc1-2; InChIKey ZQLOWXRDVDYRGA-UHFFFAOYSA-N

KEGG C07724; MetaCyc 1-2DHFLUORENE

Formed in:
- O2 + Fluorene => 1,2-Dihydroxyfluorene (rxn03831)
Consumed in:
- O2 + 1,2-Dihydroxyfluorene => H+ + 2-Hydroxy-4-(2-oxo-1,3-dihydro-2H-inden-1-ylidene)but-2-enoic acid (rxn03712, EC 1.13.11.-)